Enzyme: nitroquinoline-N-oxide reductase
EC 1.7.1.9
Class: Oxidoreductases > Acting on other nitrogenous compounds as donors > With NAD+ or NADP+ as acceptor
Systematic name: 4-(hydroxyamino)quinoline N-oxide:NADP+ oxidoreductase
Also called: 4-nitroquinoline 1-oxide reductase; 4NQO reductase; NAD(P)H2:4-nitroquinoline-N-oxide oxidoreductase

[Reaction]
- 4-(hydroxyamino)quinoline N-oxide + 2 NAD(P)+ + H2O = 4-nitroquinoline N-oxide + 2 NAD(P)H + 2 H+

[Reactions in KEGG]
- 4-Nitroquinoline N-oxide + 2 NADH + 2 H+ <=> 4-Hydroxyaminoquinoline N-oxide + 2 NAD+ + H2O (R04228)
- 4-Nitroquinoline N-oxide + 2 NADPH + 2 H+ <=> 4-Hydroxyaminoquinoline N-oxide + 2 NADP+ + H2O (R04229)

[Substrates]
- 4-hydroxyaminoquinoline N-oxide; NAD+; NADP+; H2O

[Products]
- 4-nitroquinoline N-oxide; NADH; NADPH; H+

[Orthologs]
- nitroquinoline-N-oxide reductase (FRM2, K29127)

[History]
- EC 1.7.1.9 created 1972 as EC 1.6.6.10, transferred 2002 to EC 1.7.1.9

[References]
- Toriyama and N. [Metabolism of quinoline derivatives. On the reducing enzyme of 4-nitroquinoline-N-oxide]. Nichidai Igaku Zasshi 24:423-432 (1965)
- Stanley JS et al. Nitroreductases and glutathione transferases that act on 4-nitroquinoline 1-oxide and their differential induction by butylated hydroxyanisole in mice. Cancer Res 52:58-63 (1992) PMID:1370076
